coenzyme B/coenzyme M regeneration IV (H2-dependent)

Organisms with evidence: Methanothermobacter thermautotrophicus
Source: MetaCyc

Identifier: PWY-7867
Synonyms: CoB/CoM regeneration IV; CoB-CoM heterodisulfide reduction IV; coenzyme B-coenzyme M heterodisulfide reduction IV
Pathway class: Coenzyme B/Coenzyme M Regeneration
Expected taxonomic range: Methanopyri; Methanobacteria; Methanococci; Methanomicrobia

Reaction steps:
1. CoB-CoM heterodisulfide + 2 H2 + 2 oxidized ferredoxin [iron-sulfur] cluster => coenzyme B + coenzyme M + 2 reduced ferredoxin [iron-sulfur] cluster + 2 H+ (EC 1.8.98.5; RXN-18521)
   enzyme: H2:heterodisulfide oxidoreductase [Methanothermobacter thermautotrophicus], encoded by mvhG (MTH_1135) + mvhD (MTH_1136) + mvhA (MTH_1134) + hdrC (MTH_1878) + hdrB (MTH_1879) + hdrA (MTH_1381)

Genes (6): mvhG, mvhD, mvhA, hdrC, hdrB, hdrA
